Organism: Pseudomonas aeruginosa PAO1
Location: Cytoplasmic Membrane
General function: metabolic process
Specific function: transferase activity, transferring acyl groups

Protein: conserved hypothetical protein (PA0461); also called yihG